Relations of Homo sapiens ANAPC1 in Comparative Toxicogenomics Database, through Pathway Commons
This database curates links between chemicals and genes. Its gene-to-gene pairs are inferred by rule, often only because both genes are linked to the same chemical, so the cited papers may not show a direct effect.

ANAPC1 has its expression controlled by CYP3A4 [PMID 33884520]; INS [PMID 28628672]; NOG [PMID 27188386].
ANAPC1 has its state changed by AQP7 [PMID 11972053, 32406909]; AQP9 [PMID 11972053, 19341753, 32406909]; AS3MT [PMID 28537708, 32406909]; CTSL [PMID 23968587, 32406909]; GSTO1 [PMID 16930657, 32406909]; PNP [PMID 12928150, 19248796, 32406909]; SLCO1B1 [PMID 16479312, 32406909].
ANAPC1 is affected by (+)-catechin [PMID 24763279]; 1,1,1-Trichloro-2-(o-chlorophenyl)-2-(p-chlorophenyl)ethane [PMID 19371625]; 17beta-estradiol [PMID 23019147]; 2-methylcholine [PMID 21179406]; 3-isobutyl-1-methyl-7H-xanthine [PMID 28628672]; Copper [PMID 20971185]; FR900359 [PMID 37730182]; Glyphosate [PMID 31295307]; N(alpha)-methyl-L-tryptophan [PMID 31054353]; Resveratrol [PMID 23557933]; all-trans-retinoic acid [PMID 33167477]; arsenite(3-) [PMID 32406909]; benzo[a]pyrene [PMID 20064835]; bisphenol A [PMID 19371625, 29027980]; bisphenol F [PMID 28628672]; butan-1-ol [PMID 29432896]; butanal [PMID 26079696]; caffeine [PMID 35688186]; cobalt dichloride [PMID 19320972]; copper(II) sulfate [PMID 19549813]; coumarin [PMID 35688186]; dexamethasone [PMID 28628672]; dorsomorphin [PMID 27188386]; doxorubicin [PMID 29803840]; ethyl methanesulfonate [PMID 23649840].
ANAPC1 is affected by gemcitabine [PMID 17039268]; genistein [PMID 19371625]; indometacin [PMID 28628672]; ivermectin [PMID 32959892]; menadione [PMID 20044591]; methyl methanesulfonate [PMID 23649840]; methylmercury chloride [PMID 28001369]; pentanal [PMID 26079696]; phenylmercury acetate [PMID 26272509, 27188386]; potassium chromate [PMID 22714537]; quercetin [PMID 30152185]; silicon dioxide [PMID 34973136]; valproic acid [PMID 17292431, 23179753, 25192806]; zearalenone [PMID 19371625].
ANAPC1 is in a complex with G3BP1.